Reaction: 2 (3,4-dimethoxyphenyl)methanol radical (MNXM1107917) + 2 H2O (WATER) = 2 (3,4-dimethoxyphenyl)methanol (MNXM730489) + H2O2 (MNXM732620)
Mass and charge balanced.
Compounds:
- (3,4-dimethoxyphenyl)methanol radical (MNXM1107917; chebi:88143), C9H11O3, charge 0, SMILES COC1=C(OC)C=C(C[O])C=C1
- H2O (WATER; mnx:WATER), H2O, charge 0, SMILES [H]O[H]
- (3,4-dimethoxyphenyl)methanol (MNXM730489; chebi:62150), C9H12O3, charge 0, SMILES COC1=C(OC)C=C(CO)C=C1
- H2O2 (MNXM732620; chebi:16240), H2O2, charge 0, SMILES [H]OO[H]

The same reaction in each source database:
- KEGG: 2 (3,4-Dimethoxyphenyl)methanol + Hydrogen peroxide <=> 2 (3,4-Dimethoxyphenyl)methanol radical + 2 H2O
- MetaCyc: 2 veratryl alcohol + hydrogen peroxide => 2 veratryl alcohol radical + 2 H2O
- Rhea: 2 (3,4-dimethoxyphenyl)methanol + H2O2 = 2 (3,4-dimethoxyphenyl)methanol radical + 2 H2O
- ModelSEED: H2O2 + 2 (3,4-dimethoxyphenyl)methanol = 2 H2O + 2 VA*

Names: (3,4-dimethoxyphenyl)methanol:hydrogen-peroxide oxidoreductase; lignin peroxidase
EC numbers: 1.11.1.14 (lignin peroxidase)
Source identifiers: KEGG R11502, MetaCyc RXN-17136, Rhea 30271, ModelSEED rxn44762
MetaNetX MNXR191412
